EC 2.7.1.74: deoxycytidine kinase (BRENDA) (part 4 of 7)

Sigmond, J.; Haveman, J.; Kreder, N.C.; Loves, W.J.; van Bree, C.; Franken, N.A.; Peters, G.J. Enhanced activity of deoxycytidine kinase after pulsed low dose rate and single dose gamma irradiation (2006), Nucleosides Nucleotides Nucleic Acids, 25, 1177-1180.
Organisms: Homo sapiens
Natural substrates and products: essential for the synthesis of deoxynucleotides required for DNA repair and involved in deoxynucleoside analogue activation; NTP + 2',2'-difluorodeoxycytidine -> NDP + 2',2'-difluorodeoxycytidine 5'-phosphate (substrate also termed gemcitabine)
Substrates and products: NTP + 2-chloro-2'-deoxyadenosine -> NDP + 2-chloro-2'-deoxyadenosine 5'-phosphate
Activators (+): irradiation of intact cells increases enzyme activity, upregulation of activity might be caused by phosphorylation
Source tissue: SW-1573 cell (cells irradiated in the late exponential growth phase for experiments)
Post-translational modification: irradiation induced phosphorylation suggested to be involved in the regulation of enzyme activity
Names used: dCK

Fyrberg, A.; Mirzaee, S.; Lotfi, K. Cell cycle dependent regulation of deoxycytidine kinase, deoxyguanosine kinase, and cytosolic 5-nucleotidase I activity in MOLT-4 cells (2006), Nucleosides Nucleotides Nucleic Acids, 25, 1201-1204.
Organisms: Homo sapiens
Substrates and products: NTP + 2'-deoxycytidine -> NDP + 2'-deoxycytidine 5'-phosphate
Source tissue: MOLT-4 cell (activity increases within 36 h of growth compared to resting cells)
Names used: dCK

Wachsman, J.T.; Morgan, D.D. Demonstration of a deoxycytidine kinase activity in extracts of Bacillus megaterium KM (1973), Appl. Microbiol., 25, 506-508.
Organisms: Priestia megaterium, Priestia megaterium KM / ATCC 13632
Substrates and products: ATP + deoxycytidine -> ADP + dCMP [Priestia megaterium, Priestia megaterium KM / ATCC 13632]; CTP + deoxycytidine -> CDP + dCMP [Priestia megaterium, Priestia megaterium KM / ATCC 13632]; dATP + deoxycytidine -> dADP + dCMP [Priestia megaterium, Priestia megaterium KM / ATCC 13632]; dCTP + deoxycytidine -> dCDP + dCMP [Priestia megaterium, Priestia megaterium KM / ATCC 13632]; dGTP + deoxycytidine -> dGDP + dCMP [Priestia megaterium, Priestia megaterium KM / ATCC 13632]; dTTP + deoxycytidine -> dTDP + dCMP [Priestia megaterium]; GTP + deoxycytidine -> GDP + dCMP (optimal activity with GTP as phosphoryl donor) [Priestia megaterium]
Inhibitors (-): tetrahydrouridine [Priestia megaterium]
Names used: dC kinase [Priestia megaterium]

Soriano, E.V.; Clark, V.C.; Ealick, S.E. Structures of human deoxycytidine kinase product complexes (2007), Acta Crystallogr. Sect. D, 63, 1201-1207.
Organisms: Homo sapiens
Protein: DCK (P27707)
Crystal structure: in complex with dCMP, UDP, and Mg2+ ion, as well as with dAMP, UDP and Mg2+ ion, both to 3.4 A resolution. Product complexes with UDP and a dead-end complex with substrate and UDP have similar active-site conformations
Cloning: expression in Escherichia coli

Ohhashi, S.; Ohuchida, K.; Mizumoto, K.; Fujita, H.; Egami, T.; Yu, J.; Toma, H.; Sadatomi, S.; Nagai, E.; Tanaka, M. Down-regulation of deoxycytidine kinase enhances acquired resistance to gemcitabine in pancreatic cancer (2008), Anticancer Res., 28, 2205-2212.
Organisms: Homo sapiens
Protein: patients with pancreatic cancer
Source tissue: pancreas (gemcitabine-resistant pancreatic cancer cell)
Variants: in gemcitabine-resistant pancreatic cancer cells, expression of deoxycytidine kinase is significantly reduced compared with that of parental cells. Treatment with siRNA targeted to deoxycytidine kinase reduces gemcitabine sensitivity without affecting cell proliferation. Downregulation of gemcitabine-related genes RRM1 and RRM2 by siRNA increases gemcitabine sensitivity and reduces cell proliferation even without gemcitabine treatment
Application: medicine (in gemcitabine-resistant pancreatic cancer cells, expression of deoxycytidine kinase is significantly reduced compared with that of parental cells. Treatment with siRNA targeted to deoxycytidine kinase reduces gemcitabine sensitivity without affecting cell proliferation. Downregulation of gemcitabine-related genes RRM1 and RRM2 by siRNA increases gemcitabine sensitivity and reduces cell proliferation even without gemcitabine treatment)

Rylova, S.N.; Mirzaee, S.; Albertioni, F.; Eriksson, S. Expression of deoxynucleoside kinases and 5-nucleotidases in mouse tissues: implications for mitochondrial toxicity (2007), Biochem. Pharmacol., 74, 169-175.
Organisms: Mus musculus
Source tissue: expression of mRNA in all tissues examined, with 5- to 10fold variation; skeletal muscle (deoxycytidine kinase activity is about 10fold lower compared with other tissues)

Iyidogan, P.; Lutz, S. Systematic exploration of active site mutations on human deoxycytidine kinase substrate specificity (2008), Biochemistry, 47, 4711-4720.
Organisms: Homo sapiens
Protein: DCK (P27707)
Substrates and products: ATP + 1-beta-D-arabinosylcytosine -> ADP + 1-beta-D-arabinosylcytosine 5'-phosphate; ATP + 2'-deoxy-3'-thiacytidine -> ADP + 2'-deoxy-3'-thiacytidine 5'-phosphate; ATP + 2'-deoxyadenosine -> ADP + 2'-deoxyadenosine 5'-phosphate; ATP + 2'-deoxycytidine -> ADP + 2'-deoxycytidine 5'-phosphate; ATP + 2'-deoxyguanosine -> ADP + 2'-deoxyguanosine 5'-phosphate; ATP + dideoxythymidine -> ADP + dideoxythymidine 5'-phosphate; ATP + gemcitabine -> ADP + gemcitabine 5'-phosphate; ATP + thymidine -> ADP + TMP
KM: 0.001 mM for deoxycytidine (wild-type, pH 7.5, 37°C); 0.001 mM for deoxycytidine (wild-type, pH 7.5, 30°C); 0.00104 mM for deoxycytidine (mutant R104Q/D133G, pH 7.5, 30°C); 0.00141 mM for deoxycytidine (mutant D47E/R104Q/D133G/N163I/F242L, pH 7.5, 30°C); 0.00154 mM for deoxycytidine (mutant A100V/R104M/D133A, pH 7.5, 37°C); 0.002 mM for deoxycytidine (mutant R104M/D133A, pH 7.5, 37°C); 0.00388 mM for thymidine (mutant A100V/R104M/D133T, pH 7.5, 37°C); 0.00455 mM for deoxycytidine (mutant R104M/D133S, pH 7.5, 37°C); 0.00525 mM for deoxycytidine (mutant A100V/R104M/D133S, pH 7.5, 37°C); 0.00558 mM for thymidine (mutant A100V/R104M/D133S, pH 7.5, 37°C); 0.0058 mM for thymidine (mutant R104M/D133T, pH 7.5, 37°C); 0.0086 mM for deoxycytidine (mutant R104Q/D133N, pH 7.5, 30°C); 0.0118 mM for deoxycytidine (mutant R104M/D133N, pH 7.5, 37°C); 0.0189 mM for thymidine (mutant R104M/D133S, pH 7.5, 37°C); 0.0209 mM for deoxycytidine (mutant R104M/D133T, pH 7.5, 37°C); 0.025 mM for thymidine (mutant D47E/R104Q/D133G/N163I/F242L, pH 7.5, 30°C); 0.0256 mM for thymidine (mutant R104M/D133N, pH 7.5, 37°C); 0.0257 mM for thymidine (mutant R104Q/D133G, pH 7.5, 30°C); 0.031 mM for thymidine (mutant A100V/R104M/D133A, pH 7.5, 37°C); 0.036 mM for thymidine (mutant R104Q/D133N, pH 7.5, 30°C); 0.071 mM for deoxycytidine (mutant A100V/R104M/D133T, pH 7.5, 37°C); 0.074 mM for thymidine (mutant R104M/D133A, pH 7.5, 37°C); 0.079 mM for 2'-deoxyguanosine (mutant D47E/R104Q/D133G/N163I/F242L, pH 7.5, 30°C); 0.081 mM for 2'-deoxyadenosine (wild-type, pH 7.5, 37°C); 0.081 mM for 2'-deoxyadenosine (wild-type, pH 7.5, 30°C); 0.081 mM for 2'-deoxyguanosine (mutant R104Q/D133G, pH 7.5, 30°C); 0.091 mM for 2'-deoxyadenosine (mutant D47E/R104Q/D133G/N163I/F242L, pH 7.5, 30°C); 0.154 mM for 2'-deoxyguanosine (wild-type, pH 7.5, 37°C); 0.155 mM for 2'-deoxyguanosine (wild-type, pH 7.5, 30°C); 0.231 mM for 2'-deoxyadenosine (mutant R104Q/D133G, pH 7.5, 30°C); 0.24 mM for 2'-deoxyguanosine (mutant R104Q/D133N, pH 7.5, 30°C); 0.324 mM for 2'-deoxyguanosine (mutant R104M/D133N, pH 7.5, 37°C); 0.398 mM for 2'-deoxyadenosine (mutant R104M/D133S, pH 7.5, 37°C); 0.412 mM for 2'-deoxyadenosine (mutant R104M/D133A, pH 7.5, 37°C); 0.452 mM for 2'-deoxyadenosine (mutant R104M/D133N, pH 7.5, 37°C); 0.532 mM for 2'-deoxyadenosine (mutant R104Q/D133N, pH 7.5, 30°C); 0.598 mM for 2'-deoxyadenosine (mutant A100V/R104M/D133A, pH 7.5, 37°C); 0.691 mM for 2'-deoxyadenosine (mutant R104M/D133T, pH 7.5, 37°C); 0.739 mM for 2'-deoxyguanosine (mutant A100V/R104M/D133S, pH 7.5, 37°C); 0.843 mM for 2'-deoxyadenosine (mutant A100V/R104M/D133S, pH 7.5, 37°C); 1.164 mM for 2'-deoxyguanosine (mutant A100V/R104M/D133T, pH 7.5, 37°C); 1.172 mM for 2'-deoxyguanosine (mutant R104M/D133S, pH 7.5, 37°C); 1.203 mM for 2'-deoxyguanosine (mutant R104M/D133T, pH 7.5, 37°C); 1.28 mM for 2'-deoxyguanosine (mutant R104M/D133A, pH 7.5, 37°C); 1.364 mM for 2'-deoxyguanosine (mutant A100V/R104M/D133A, pH 7.5, 37°C); 1.437 mM for 2'-deoxyadenosine (mutant A100V/R104M/D133T, pH 7.5, 37°C); 3.485 mM for thymidine (wild-type, pH 7.5, 37°C); 3.485 mM for thymidine (wild-type, pH 7.5, 30°C)
kcat: 0.064 s-1 for deoxycytidine (wild-type, pH 7.5, 37°C); 0.064 s-1 for deoxycytidine (wild-type, pH 7.5, 30°C); 0.21 s-1 for deoxycytidine (mutant D47E/R104Q/D133G/N163I/F242L, pH 7.5, 30°C); 0.31 s-1 for 2'-deoxyguanosine (mutant A100V/R104M/D133A, pH 7.5, 37°C); 0.37 s-1 for deoxycytidine (mutant R104Q/D133G, pH 7.5, 30°C); 0.38 s-1 for thymidine (wild-type, pH 7.5, 37°C); 0.38 s-1 for thymidine (wild-type, pH 7.5, 30°C); 0.58 s-1 for deoxycytidine (mutant R104M/D133A, pH 7.5, 37°C); 0.68 s-1 for thymidine (mutant D47E/R104Q/D133G/N163I/F242L, pH 7.5, 30°C); 1.01 s-1 for thymidine (mutant R104Q/D133G, pH 7.5, 30°C); 1.08 s-1 for 2'-deoxyadenosine (mutant D47E/R104Q/D133G/N163I/F242L, pH 7.5, 30°C); 1.18 s-1 for 2'-deoxyguanosine (mutant D47E/R104Q/D133G/N163I/F242L, pH 7.5, 30°C); 1.2 s-1 for deoxycytidine (mutant A100V/R104M/D133A, pH 7.5, 37°C); 1.23 s-1 for 2'-deoxyguanosine (mutant R104M/D133A, pH 7.5, 37°C); 1.3 s-1 for deoxycytidine (mutant R104Q/D133N, pH 7.5, 30°C); 1.49 s-1 for thymidine (mutant R104M/D133T, pH 7.5, 37°C); 1.5 s-1 for 2'-deoxyguanosine (mutant R104Q/D133G, pH 7.5, 30°C); 1.51 s-1 for thymidine (mutant R104Q/D133N, pH 7.5, 30°C); 1.57 s-1 for thymidine (mutant A100V/R104M/D133T, pH 7.5, 37°C); 1.7 s-1 for deoxycytidine (mutant R104M/D133S, pH 7.5, 37°C); 1.72 s-1 for 2'-deoxyguanosine (mutant A100V/R104M/D133S, pH 7.5, 37°C); 1.75 s-1 for 2'-deoxyadenosine (mutant R104Q/D133G, pH 7.5, 30°C); 1.88 s-1 for thymidine (mutant R104M/D133A, pH 7.5, 37°C); 1.91 s-1 for thymidine (mutant A100V/R104M/D133S, pH 7.5, 37°C); 1.92 s-1 for 2'-deoxyguanosine (mutant R104Q/D133N, pH 7.5, 30°C); 2 s-1 for 2'-deoxyadenosine (mutant R104Q/D133N, pH 7.5, 30°C); 2.1 s-1 for deoxycytidine (mutant A100V/R104M/D133S, pH 7.5, 37°C); 2.23 s-1 for deoxycytidine (mutant R104M/D133N, pH 7.5, 37°C); 2.27 s-1 for thymidine (mutant R104M/D133N, pH 7.5, 37°C); 2.29 s-1 for 2'-deoxyguanosine (mutant A100V/R104M/D133T, pH 7.5, 37°C); 2.33 s-1 for thymidine (mutant R104M/D133S, pH 7.5, 37°C); 2.5 s-1 for 2'-deoxyguanosine (mutant R104M/D133T, pH 7.5, 37°C); 2.67 s-1 for 2'-deoxyadenosine (mutant A100V/R104M/D133T, pH 7.5, 37°C); 2.71 s-1 for 2'-deoxyadenosine (mutant R104M/D133A, pH 7.5, 37°C); 2.86 s-1 for deoxycytidine (mutant R104M/D133T, pH 7.5, 37°C); 3.1 s-1 for 2'-deoxyadenosine (wild-type, pH 7.5, 37°C); 3.1 s-1 for 2'-deoxyadenosine (wild-type, pH 7.5, 30°C); 3.26 s-1 for 2'-deoxyguanosine (wild-type, pH 7.5, 37°C); 3.26 s-1 for 2'-deoxyguanosine (wild-type, pH 7.5, 30°C); 3.29 s-1 for thymidine (mutant A100V/R104M/D133A, pH 7.5, 37°C); 3.37 s-1 for 2'-deoxyadenosine (mutant A100V/R104M/D133S, pH 7.5, 37°C); 3.4 s-1 for 2'-deoxyadenosine (mutant A100V/R104M/D133A, pH 7.5, 37°C); 3.47 s-1 for 2'-deoxyadenosine (mutant R104M/D133N, pH 7.5, 37°C); 3.54 s-1 for deoxycytidine (mutant A100V/R104M/D133T, pH 7.5, 37°C); 3.59 s-1 for 2'-deoxyguanosine (mutant R104M/D133N, pH 7.5, 37°C); 4.14 s-1 for 2'-deoxyadenosine (mutant R104M/D133T, pH 7.5, 37°C); 4.38 s-1 for 2'-deoxyguanosine (mutant R104M/D133S, pH 7.5, 37°C); 4.85 s-1 for 2'-deoxyadenosine (mutant R104M/D133S, pH 7.5, 37°C)
Specific activity: 6.5 µmol/min/mg (substrate dideoxythymidine, wild-type, pH 7.5, 37°C); 26 µmol/min/mg (substrate 2'-deoxy-3'-thiacytidine, mutant A100V/R104M/D133T, pH 7.5, 37°C); 28 µmol/min/mg (substrate dideoxythymidine, mutant R104M/D133S, pH 7.5, 37°C); 64 µmol/min/mg (substrate dideoxythymidine, mutant A100V/R104M/D133A, pH 7.5, 37°C); 88 µmol/min/mg (substrate 2'-deoxy-3'-thiacytidine, wild-type, pH 7.5, 37°C); 108 µmol/min/mg (substrate dideoxythymidine, mutant R104M/D133T, pH 7.5, 37°C); 114 µmol/min/mg (substrate 2'-deoxy-3'-thiacytidine, mutant R104M/D133T, pH 7.5, 37°C); 135 µmol/min/mg (substrate dideoxythymidine, mutant A100V/R104M/D133T, pH 7.5, 37°C); 149 µmol/min/mg (substrate 2'-deoxy-3'-thiacytidine, mutant A100V/R104M/D133A, pH 7.5, 37°C); 186 µmol/min/mg (substrate dideoxythymidine, mutant A100V/R104M/D133S, pH 7.5, 37°C); 206 µmol/min/mg (substrate dideoxythymidine, mutant D47E/R104Q/D133G/N163I/F242L, pH 7.5, 37°C); 270 µmol/min/mg (substrate 2'-deoxy-3'-thiacytidine, mutant A100V/R104M/D133S, pH 7.5, 37°C); 545 µmol/min/mg (substrate 2'-deoxy-3'-thiacytidine, mutant R104M/D133S, pH 7.5, 37°C); 599 µmol/min/mg (substrate 1-beta-D-arabinosylcytosine, mutant A100V/R104M/D133T, pH 7.5, 37°C); 815 µmol/min/mg (substrate 2'-deoxy-3'-thiacytidine, mutant D47E/R104Q/D133G/N163I/F242L, pH 7.5, 37°C); 984 µmol/min/mg (substrate 1-beta-D-arabinosylcytosine, wild-type, pH 7.5, 37°C); 1387 µmol/min/mg (substrate 1-beta-D-arabinosylcytosine, mutant R104M/D133T, pH 7.5, 37°C); 1648 µmol/min/mg (substrate gemcitabine, wild-type, pH 7.5, 37°C); 2262 µmol/min/mg (substrate gemcitabine, mutant A100V/R104M/D133T, pH 7.5, 37°C); 3177 µmol/min/mg (substrate 1-beta-D-arabinosylcytosine, mutant A100V/R104M/D133S, pH 7.5, 37°C); 3308 µmol/min/mg (substrate 1-beta-D-arabinosylcytosine, mutant A100V/R104M/D133A, pH 7.5, 37°C); 3339 µmol/min/mg (substrate 1-beta-D-arabinosylcytosine, mutant R104M/D133SA, pH 7.5, 37°C); 4267 µmol/min/mg (substrate gemcitabine, mutant R104M/D133T, pH 7.5, 37°C); 4400 µmol/min/mg (substrate 1-beta-D-arabinosylcytosine, mutant D47E/R104Q/D133G/N163I/F242L, pH 7.5, 37°C); 4530 µmol/min/mg (substrate gemcitabine, mutant A100V/R104M/D133A, pH 7.5, 37°C); 5624 µmol/min/mg (substrate gemcitabine, mutant R104M/D133SA, pH 7.5, 37°C); 6009 µmol/min/mg (substrate gemcitabine, mutant A100V/R104M/D133S, pH 7.5, 37°C); 6460 µmol/min/mg (substrate gemcitabine, mutant D47E/R104Q/D133G/N163I/F242L, pH 7.5, 37°C)
Variants: A100V/R104M/D133A (12fold increase in ratio kcat/Km for deoxycytidine); A100V/R104M/D133S (6fold increase in ratio kcat/Km for deoxycytidine); A100V/R104M/D133T (ratio kcat/Km for deoxycytidine similar to wild-type); D47E/R104Q/D133G/N163I/F242L (1.5fold increase in ratio kcat/Km for deoxycytidine); R104 and D133 are key residues for substrate specificity; R104M/D133A (4fold increase in ratio kcat/Km for deoxycytidine); R104M/D133N (3fold increase in ratio kcat/Km for deoxycytidine); R104M/D133S (6fold increase in ratio kcat/Km for deoxycytidine); R104M/D133T (mutant with reversed substrate specificity, with elevated specific constant for thymidine phosphorylation and decreased activity for deeoxycytidine, deoxyadenosine, and deoxyguanosine); R104Q/D133G (mutant is a generalist kinase with broader specificity and elevated turnover compared with wild-type); R104Q/D133N (1.5fold increase in ratio kcat/Km for deoxycytidine)

Szatmari, T.; Huszty, G.; Desaknai, S.; Spasokoukotskaja, T.; Sasvari-Szekely, M.; Staub, M.; Esik, O.; Safrany, G.; Lumniczky, K. Adenoviral vector transduction of the human deoxycytidine kinase gene enhances the cytotoxic and radiosensitizing effect of gemcitabine on experimental gliomas (2008), Cancer Gene Ther., 15, 154-164.
Organisms: Homo sapiens
Cloning: expression in murine GI261, rat C6 and human U373 cell
Application: medicine (deoxycytidine kinase overexpression substantially increases both the toxic and radiosensitizing effects of gemcitabine. Enhancement is mild in murine GI261 cells and much stronger in rat C6 and human U373 cells. Combination of enzyme overexpression, gemcitabine treatment and irradiation improves the survival rate of C6 cell bearing rats significantly)

Kocabas, N.A.; Aksoy, P.; Pelleymounter, L.L.; Moon, I.; Ryu, J.S.; Gilbert, J.A.; Salavaggione, O.E.; Eckloff, B.W.; Wieben, E.D.; Yee, V.; Weinshilboum, R.M.; Ames, M.M. Gemcitabine pharmacogenomics: deoxycytidine kinase and cytidylate kinase gene resequencing and functional genomics (2008), Drug Metab. Dispos., 36, 1951-1959.
Organisms: Homo sapiens
Protein: DCK (P27707)
Substrates and products: ATP + 2',2'-difluorodeoxycytidine -> ADP + 2',2'-difluorodeoxycytidine 5'-monophosphate (i.e. gemcitabine)
KM: 0.0146 mM for 2',2'-difluorodeoxycytidine (wild-type)
Variants: sequencing of deoxycytidine kinase and cytidine monophosphate kinase using 240 DNA samples reveals 28 polymorphisms in deoxycytidine kinase. Variant allozyme enzyme activities range from 32% to 105% of the wild type activity with no significant differences in apparent Km values except for a V24/S122 double variant enzyme. Relative levels of immunoreactive protein after expression in COS-1 cells parallel relative levels of enzyme activity
Cloning: expression in Cos-1 cells

McSorley, T.; Ort, S.; Hazra, S.; Lavie, A.; Konrad, M. Mimicking phosphorylation of Ser-74 on human deoxycytidine kinase selectively increases catalytic activity for dC and dC analogues (2008), FEBS Lett., 582, 720-724.
Organisms: Homo sapiens
Protein: DCK (P27707)
Substrates and products: ATP + 1-beta-D-arabinofuranosylcytosine -> ADP + 1-beta-D-arabinofuranosylcytosine 5'-phosphate; ATP + 2',2'-difluorodeoxycytidine -> ADP + 2',2'-difluorodeoxycytidine 5'-phosphate; ATP + 2'-deoxyadenosine -> ADP + 2'-deoxyadenosine 5'-phosphate; ATP + 2'-deoxycytidine -> ADP + 2'-deoxy-CMP; ATP + 2'-deoxyguanosine -> ADP + 2'-deoxyguanosine 5'-phosphate
KM: 0.0017 mM for 2'-deoxycytidine (wild-type, pH 7.5, 25°C); 0.0059 mM for 1-beta-D-arabinofuranosylcytosine (wild-type, pH 7.5, 25°C); 0.0062 mM for 2',2'-difluorodeoxycytidine (wild-type, pH 7.5, 25°C); 0.0089 mM for 2'-deoxycytidine (mutant S74E, pH 7.5, 25°C); 0.015 mM for 2',2'-difluorodeoxycytidine (mutant S74E, pH 7.5, 25°C); 0.024 mM for 1-beta-D-arabinofuranosylcytosine (mutant S74E, pH 7.5, 25°C); 0.1169 mM for 2'-deoxyadenosine (wild-type, pH 7.5, 25°C); 0.2458 mM for 2'-deoxyguanosine (wild-type, pH 7.5, 25°C); 0.518 mM for 2'-deoxyadenosine (mutant S74E, pH 7.5, 25°C); 0.602 mM for 2'-deoxyguanosine (mutant S74E, pH 7.5, 25°C)
kcat: 0.04 s-1 for 2'-deoxycytidine (wild-type, pH 7.5, 25°C); 0.04 s-1 for 2'-deoxycytidine (mutant S74A, pH 7.5, 25°C); 0.04 s-1 for 2'-deoxycytidine (mutant S74Q, pH 7.5, 25°C); 0.16 s-1 for 2'-deoxycytidine (mutant S74D, pH 7.5, 25°C); 0.3 s-1 for 1-beta-D-arabinofuranosylcytosine (mutant S74Q, pH 7.5, 25°C); 0.32 s-1 for 1-beta-D-arabinofuranosylcytosine (wild-type, pH 7.5, 25°C); 0.33 s-1 for 1-beta-D-arabinofuranosylcytosine (mutant S74A, pH 7.5, 25°C); 0.36 s-1 for 2'-deoxyguanosine (mutant S74E, pH 7.5, 25°C); 0.44 s-1 for 2',2'-difluorodeoxycytidine (wild-type, pH 7.5, 25°C); 0.45 s-1 for 2'-deoxycytidine (mutant S74E, pH 7.5, 25°C); 0.45 s-1 for 2',2'-difluorodeoxycytidine (mutant S74Q, pH 7.5, 25°C); 0.5 s-1 for 2',2'-difluorodeoxycytidine (mutant S74A, pH 7.5, 25°C); 0.57 s-1 for 2'-deoxyguanosine (mutant S74D, pH 7.5, 25°C); 0.57 s-1 for 1-beta-D-arabinofuranosylcytosine (mutant S74D, pH 7.5, 25°C); 0.65 s-1 for 2'-deoxyguanosine (mutant S74Q, pH 7.5, 25°C); 0.68 s-1 for 2'-deoxyguanosine (mutant S74A, pH 7.5, 25°C); 0.69 s-1 for 2'-deoxyadenosine (mutant S74E, pH 7.5, 25°C); 0.73 s-1 for 2'-deoxyguanosine (wild-type, pH 7.5, 25°C); 0.77 s-1 for 2'-deoxyadenosine (wild-type, pH 7.5, 25°C); 0.9 s-1 for 2',2'-difluorodeoxycytidine (mutant S74D, pH 7.5, 25°C); 0.9 s-1 for 2'-deoxyadenosine (mutant S74Q, pH 7.5, 25°C); 1 s-1 for 2'-deoxyadenosine (mutant S74D, pH 7.5, 25°C); 1.06 s-1 for 1-beta-D-arabinofuranosylcytosine (mutant S74E, pH 7.5, 25°C); 1.12 s-1 for 2'-deoxyadenosine (mutant S74A, pH 7.5, 25°C); 1.21 s-1 for 2',2'-difluorodeoxycytidine (mutant S74E, pH 7.5, 25°C)
Localisation: nucleus (main localization of both wild-type and mutant S74E mimicking phosphorylated enzyme)
Post-translational modification: phosphoprotein (phosphorylation at residue S74)
Variants: S74A (6-8fold lower activity than wild-type); S74D (2-4fold lower kcat values); S74E (mutation mimicking phosphorylation, results in 11fold increase in kcat value for deoxycytidine. Mutation has no effect on cellular localization); S74Q (no significant change in kcat for any of the substrates tested)
Subunits: x * 30000, SDS-PAGE
Molecular weight: 30000 Da (x * 30000, SDS-PAGE)
Cloning: expression in Escherichia coli and in HEK-293 cell

Sabini, E.; Hazra, S.; Konrad, M.; Lavie, A. Nonenantioselectivity property of human deoxycytidine kinase explained by structures of the enzyme in complex with L- and D-nucleosides (2007), J. Med. Chem., 50, 3004-3014.
Organisms: Homo sapiens
Protein: DCK (P27707)
Variants: C9S/C45S/C59S/C146S mutation of the four surface-exposed Cys residues, constructued for crystallization. Mutant displays moderate kinetic differences in the catalytic efficiency when compared with wild-type
Crystal structure: mutant C9S/C45S/C59S/C146S in complex with D-2'-deoxycytidine and ADP, L-2'-deoxycytidine and ADP, and with 5-fluoro-1-(2R,5S)-[2-(hydroxymethyl)-1,3-oxathiolan-5-yl]cytosine, i.e. emtricitabine, and ADP. The ability of deoxycytidine kinase to phosphorylate the beta-form of enantiomeric nucleosides is due to both the nature of the enzyme’s active site and the nature of the substrates. Most of the binding interactions between substrate and enzyme are directed at the base moiety of the nucleoside

Sabini, E.; Hazra, S.; Konrad, M.; Lavie, A. Elucidation of different binding modes of purine nucleosides to human deoxycytidine kinase (2008), J. Med. Chem., 51, 4219-4225.
Organisms: Homo sapiens
Protein: DCK (P27707)
Substrates and products: ATP + 2'-deoxyadenosine -> ADP + 2'-deoxyadenosine 5'-phosphate; ATP + 2'-deoxyguanosine -> ADP + 2'-deoxyguanosine 5'-phosphate; ATP + 2-chlorodeoxyadenosine -> ADP + 2-chlorodeoxyadenosine 5'-phosphate (i.e. cladribine); UTP + 2'-deoxyadenosine -> UDP + 2'-deoxyadenosine 5'-phosphate; UTP + 2'-deoxyguanosine -> UDP + 2'-deoxyguanosine 5'-phosphate; UTP + 2-chlorodeoxyadenosine -> UDP + 2-chlorodeoxyadenosine 5'-phosphate (i.e. cladribine)
KM: 0.0051 mM for 2-chlorodeoxyadenosine (cosubstrate UTP, pH 7.5, 37°C); 0.0085 mM for 2'-deoxyadenosine (cosubstrate UTP, pH 7.5, 37°C); 0.041 mM for 2'-deoxyguanosine (cosubstrate UTP, pH 7.5, 37°C); 0.078 mM for 2-chlorodeoxyadenosine (cosubstrate ATP, pH 7.5, 37°C); 0.115 mM for 2'-deoxyadenosine (cosubstrate ATP, pH 7.5, 37°C); 0.181 mM for 2'-deoxyguanosine (cosubstrate ATP, pH 7.5, 37°C)
kcat: 0.37 s-1 for 2'-deoxyadenosine (cosubstrate UTP, pH 7.5, 37°C); 0.37 s-1 for 2-chlorodeoxyadenosine (cosubstrate UTP, pH 7.5, 37°C); 0.53 s-1 for 2'-deoxyguanosine (cosubstrate UTP, pH 7.5, 37°C); 0.6 s-1 for 2-chlorodeoxyadenosine (cosubstrate ATP, pH 7.5, 37°C); 2.1 s-1 for 2'-deoxyadenosine (cosubstrate ATP, pH 7.5, 37°C); 2.5 s-1 for 2'-deoxyguanosine (cosubstrate ATP, pH 7.5, 37°C)
Crystal structure: structural studies of ternary complexes. The enzyme conformation adjusts to the different hydrogen-bonding properties between 2'-deoxyadenosine and 2'-deoxyguanosine and to the presence of substituent at the 2-position present in 2'-deoxyguanosine and cladribine. The carbonyl group in 2'-deoxyguansoine elicits a conformational adjustment of the active site residues Arg104 and Asp133. 2'-Deoxyguanosine and cladribine adopt the anti conformation, in contrast to the syn conformation observed with 2'-deoxyadenosine

Joachims, M.L.; Marble, P.; Knott-Craig, C.; Pastuszko, P.; Blackburn, M.R.; Thompson, L.F. Inhibition of deoxynucleoside kinases in human thymocytes prevents dATP accumulation and induction of apoptosis (2008), Nucleosides Nucleotides Nucleic Acids, 27, 816-820.
Organisms: Homo sapiens
Substrates and products: ATP + 2'-deoxycytidine -> ADP + 2'-deoxycytidine 5'-phosphate
Cofactors: ATP
Inhibitors (-): 2'-deoxycytidine
Function: malfunction (dCK inhibition reduces the induction of apoptosis in thymocytes)
Source tissue: thymocyte; thymocyte (suspension culture)
Application: medicine (thymocytes lacking adenosine deaminase activity accumulate intracellular dATP and undergo apoptosis. Inhibition of deoxycytidine kinase prevents the accumulation of dATP and induction of apoptosis to a large degree, inhibition of both deoxycytidine kinase and adenosine kinase completely abrogates accumulation of dATP and significantly reduces the induction of apoptosis)
Names used: dCK; deoxycytidine kinase

Hazra, S.; Sabini, E.; Ort, S.; Konrad, M.; Lavie, A. Extending thymidine kinase activity to the catalytic repertoire of human deoxycytidine kinase (2009), Biochemistry, 48, 1256-1263.
Organisms: Homo sapiens
Protein: DCK (P27707)
Natural substrates and products: ATP + 2'-deoxyadenosine -> ADP + 2'-deoxyadenosine 5'-phosphate; ATP + 2'-deoxycytidine -> ADP + 2'-deoxycytidine 5'-phosphate; ATP + 2'-deoxyguanosine -> ADP + 2'-deoxyguanosine 5'-phosphate; ATP + L-thymidine -> ? (human dCK, in addition to being able to phosphorylate both purines and pyrimidines, has the special ability to accept L-nucleosides as substrates)
Substrates and products: ATP + 1-beta-D-arabinosylcytosine -> ADP + 1-beta-D-arabinosylcytosine 5'-phosphate; ATP + gemcitabine -> ADP + gemcitabine 5'-phosphate
Cofactors: ATP
KM: 0.003 mM for 2'-deoxycytidine (Km below 0.003 mM, wild type enzyme, in 100 mM Tris, pH 7.5, 100 mM KCl, 10 mM MgCl2 and 1 mM ATP, at 37°C); 0.0057 mM for 2'-deoxycytidine (mutant enzyme R104M/D133A, in 100 mM Tris, pH 7.5, 100 mM KCl, 10 mM MgCl2 and 1 mM ATP, at 37°C); 0.008 mM for 2'-deoxycytidine (mutant enzyme R104L/D133A, in 100 mM Tris, pH 7.5, 100 mM KCl, 10 mM MgCl2 and 1 mM ATP, at 37°C); 0.0131 mM for 1-beta-D-arabinosylcytosine (wild type enzyme, in 100 mM Tris, pH 7.5, 100 mM KCl, 10 mM MgCl2 and 1 mM ATP, at 37°C); 0.0161 mM for gemcitabine (wild type enzyme, in 100 mM Tris, pH 7.5, 100 mM KCl, 10 mM MgCl2 and 1 mM ATP, at 37°C); 0.0178 mM for L-thymidine (mutant enzyme R104L/D133A, in 100 mM Tris, pH 7.5, 100 mM KCl, 10 mM MgCl2 and 1 mM ATP, at 37°C); 0.0243 mM for D-thymidine (mutant enzyme R104L/D133A, in 100 mM Tris, pH 7.5, 100 mM KCl, 10 mM MgCl2 and 1 mM ATP, at 37°C); 0.0338 mM for gemcitabine (mutant enzyme R104L/D133A, in 100 mM Tris, pH 7.5, 100 mM KCl, 10 mM MgCl2 and 1 mM ATP, at 37°C); 0.0506 mM for 1-beta-D-arabinosylcytosine (mutant enzyme R104L/D133A, in 100 mM Tris, pH 7.5, 100 mM KCl, 10 mM MgCl2 and 1 mM ATP, at 37°C); 0.0562 mM for gemcitabine (mutant enzyme R104M/D133A, in 100 mM Tris, pH 7.5, 100 mM KCl, 10 mM MgCl2 and 1 mM ATP, at 37°C); 0.1146 mM for 2'-deoxyadenosine (wild type enzyme, in 100 mM Tris, pH 7.5, 100 mM KCl, 10 mM MgCl2 and 1 mM ATP, at 37°C); 0.1365 mM for 1-beta-D-arabinosylcytosine (mutant enzyme R104M/D133A, in 100 mM Tris, pH 7.5, 100 mM KCl, 10 mM MgCl2 and 1 mM ATP, at 37°C); 0.138 mM for L-thymidine (mutant enzyme R104M/D133A, in 100 mM Tris, pH 7.5, 100 mM KCl, 10 mM MgCl2 and 1 mM ATP, at 37°C); 0.144 mM for D-thymidine (mutant enzyme R104M/D133A, in 100 mM Tris, pH 7.5, 100 mM KCl, 10 mM MgCl2 and 1 mM ATP, at 37°C); 0.1623 mM for 2'-deoxyadenosine (mutant enzyme R104L/D133A, in 100 mM Tris, pH 7.5, 100 mM KCl, 10 mM MgCl2 and 1 mM ATP, at 37°C); 0.231 mM for 2'-deoxyguanosine (wild type enzyme, in 100 mM Tris, pH 7.5, 100 mM KCl, 10 mM MgCl2 and 1 mM ATP, at 37°C); 1.04 mM for 2'-deoxyadenosine (mutant enzyme R104M/D133A, in 100 mM Tris, pH 7.5, 100 mM KCl, 10 mM MgCl2 and 1 mM ATP, at 37°C); 1.865 mM for 2'-deoxyguanosine (mutant enzyme R104M/D133A, in 100 mM Tris, pH 7.5, 100 mM KCl, 10 mM MgCl2 and 1 mM ATP, at 37°C); 2.266 mM for 2'-deoxyguanosine (mutant enzyme R104L/D133A, in 100 mM Tris, pH 7.5, 100 mM KCl, 10 mM MgCl2 and 1 mM ATP, at 37°C)
kcat: 0.04 s-1 for 2'-deoxycytidine (wild type enzyme, in 100 mM Tris, pH 7.5, 100 mM KCl, 10 mM MgCl2 and 1 mM ATP, at 37°C); 0.25 s-1 for 2'-deoxycytidine (mutant enzyme R104L/D133A, in 100 mM Tris, pH 7.5, 100 mM KCl, 10 mM MgCl2 and 1 mM ATP, at 37°C); 0.34 s-1 for 1-beta-D-arabinosylcytosine (wild type enzyme, in 100 mM Tris, pH 7.5, 100 mM KCl, 10 mM MgCl2 and 1 mM ATP, at 37°C); 0.39 s-1 for gemcitabine (wild type enzyme, in 100 mM Tris, pH 7.5, 100 mM KCl, 10 mM MgCl2 and 1 mM ATP, at 37°C); 0.79 s-1 for 1-beta-D-arabinosylcytosine (mutant enzyme R104L/D133A, in 100 mM Tris, pH 7.5, 100 mM KCl, 10 mM MgCl2 and 1 mM ATP, at 37°C); 1.33 s-1 for L-thymidine (mutant enzyme R104L/D133A, in 100 mM Tris, pH 7.5, 100 mM KCl, 10 mM MgCl2 and 1 mM ATP, at 37°C); 1.43 s-1 for 1-beta-D-arabinosylcytosine (mutant enzyme R104M/D133A, in 100 mM Tris, pH 7.5, 100 mM KCl, 10 mM MgCl2 and 1 mM ATP, at 37°C); 1.73 s-1 for 2'-deoxyguanosine (mutant enzyme R104M/D133A, in 100 mM Tris, pH 7.5, 100 mM KCl, 10 mM MgCl2 and 1 mM ATP, at 37°C); 1.74 s-1 for D-thymidine (mutant enzyme R104M/D133A, in 100 mM Tris, pH 7.5, 100 mM KCl, 10 mM MgCl2 and 1 mM ATP, at 37°C); 1.8 s-1 for 2'-deoxycytidine (mutant enzyme R104M/D133A, in 100 mM Tris, pH 7.5, 100 mM KCl, 10 mM MgCl2 and 1 mM ATP, at 37°C); 2.01 s-1 for gemcitabine (mutant enzyme R104L/D133A, in 100 mM Tris, pH 7.5, 100 mM KCl, 10 mM MgCl2 and 1 mM ATP, at 37°C); 2.13 s-1 for 2'-deoxyadenosine (wild type enzyme, in 100 mM Tris, pH 7.5, 100 mM KCl, 10 mM MgCl2 and 1 mM ATP, at 37°C); 2.6 s-1 for 2'-deoxyguanosine (wild type enzyme, in 100 mM Tris, pH 7.5, 100 mM KCl, 10 mM MgCl2 and 1 mM ATP, at 37°C); 2.68 s-1 for gemcitabine (mutant enzyme R104M/D133A, in 100 mM Tris, pH 7.5, 100 mM KCl, 10 mM MgCl2 and 1 mM ATP, at 37°C); 3.13 s-1 for L-thymidine (mutant enzyme R104M/D133A, in 100 mM Tris, pH 7.5, 100 mM KCl, 10 mM MgCl2 and 1 mM ATP, at 37°C); 3.2 s-1 for D-thymidine (mutant enzyme R104L/D133A, in 100 mM Tris, pH 7.5, 100 mM KCl, 10 mM MgCl2 and 1 mM ATP, at 37°C); 3.66 s-1 for 2'-deoxyguanosine (mutant enzyme R104L/D133A, in 100 mM Tris, pH 7.5, 100 mM KCl, 10 mM MgCl2 and 1 mM ATP, at 37°C); 4.51 s-1 for 2'-deoxyadenosine (mutant enzyme R104M/D133A, in 100 mM Tris, pH 7.5, 100 mM KCl, 10 mM MgCl2 and 1 mM ATP, at 37°C); 5.72 s-1 for 2'-deoxyadenosine (mutant enzyme R104L/D133A, in 100 mM Tris, pH 7.5, 100 mM KCl, 10 mM MgCl2 and 1 mM ATP, at 37°C)
kcat/KM: 0.9 mM-1 s-1 for 2'-deoxyguanosine (mutant enzyme R104M/D133A, in 100 mM Tris, pH 7.5, 100 mM KCl, 10 mM MgCl2 and 1 mM ATP, at 37°C); 1.6 mM-1 s-1 for 2'-deoxyguanosine (mutant enzyme R104L/D133A, in 100 mM Tris, pH 7.5, 100 mM KCl, 10 mM MgCl2 and 1 mM ATP, at 37°C); 4.3 mM-1 s-1 for 2'-deoxyadenosine (mutant enzyme R104M/D133A, in 100 mM Tris, pH 7.5, 100 mM KCl, 10 mM MgCl2 and 1 mM ATP, at 37°C); 10.5 mM-1 s-1 for 1-beta-D-arabinosylcytosine (mutant enzyme R104M/D133A, in 100 mM Tris, pH 7.5, 100 mM KCl, 10 mM MgCl2 and 1 mM ATP, at 37°C); 11.3 mM-1 s-1 for 2'-deoxyguanosine (wild type enzyme, in 100 mM Tris, pH 7.5, 100 mM KCl, 10 mM MgCl2 and 1 mM ATP, at 37°C); 12.1 mM-1 s-1 for D-thymidine (mutant enzyme R104M/D133A, in 100 mM Tris, pH 7.5, 100 mM KCl, 10 mM MgCl2 and 1 mM ATP, at 37°C); 13.3 mM-1 s-1 for 2'-deoxycytidine (kcat/Km above 13.3/sec*mM, wild type enzyme, in 100 mM Tris, pH 7.5, 100 mM KCl, 10 mM MgCl2 and 1 mM ATP, at 37°C); 15.6 mM-1 s-1 for 1-beta-D-arabinosylcytosine (mutant enzyme R104L/D133A, in 100 mM Tris, pH 7.5, 100 mM KCl, 10 mM MgCl2 and 1 mM ATP, at 37°C); 18.6 mM-1 s-1 for 2'-deoxyadenosine (wild type enzyme, in 100 mM Tris, pH 7.5, 100 mM KCl, 10 mM MgCl2 and 1 mM ATP, at 37°C); 22.7 mM-1 s-1 for L-thymidine (mutant enzyme R104M/D133A, in 100 mM Tris, pH 7.5, 100 mM KCl, 10 mM MgCl2 and 1 mM ATP, at 37°C); 24.2 mM-1 s-1 for gemcitabine (wild type enzyme, in 100 mM Tris, pH 7.5, 100 mM KCl, 10 mM MgCl2 and 1 mM ATP, at 37°C); 26 mM-1 s-1 for 1-beta-D-arabinosylcytosine (wild type enzyme, in 100 mM Tris, pH 7.5, 100 mM KCl, 10 mM MgCl2 and 1 mM ATP, at 37°C); 31.3 mM-1 s-1 for 2'-deoxycytidine (mutant enzyme R104L/D133A, in 100 mM Tris, pH 7.5, 100 mM KCl, 10 mM MgCl2 and 1 mM ATP, at 37°C); 35.2 mM-1 s-1 for 2'-deoxyadenosine (mutant enzyme R104L/D133A, in 100 mM Tris, pH 7.5, 100 mM KCl, 10 mM MgCl2 and 1 mM ATP, at 37°C); 47.7 mM-1 s-1 for gemcitabine (mutant enzyme R104M/D133A, in 100 mM Tris, pH 7.5, 100 mM KCl, 10 mM MgCl2 and 1 mM ATP, at 37°C); 59.5 mM-1 s-1 for gemcitabine (mutant enzyme R104L/D133A, in 100 mM Tris, pH 7.5, 100 mM KCl, 10 mM MgCl2 and 1 mM ATP, at 37°C); 74.7 mM-1 s-1 for L-thymidine (mutant enzyme R104L/D133A, in 100 mM Tris, pH 7.5, 100 mM KCl, 10 mM MgCl2 and 1 mM ATP, at 37°C); 131.7 mM-1 s-1 for D-thymidine (mutant enzyme R104L/D133A, in 100 mM Tris, pH 7.5, 100 mM KCl, 10 mM MgCl2 and 1 mM ATP, at 37°C); 315.8 mM-1 s-1 for 2'-deoxycytidine (mutant enzyme R104M/D133A, in 100 mM Tris, pH 7.5, 100 mM KCl, 10 mM MgCl2 and 1 mM ATP, at 37°C)
Variants: R104L/D133A (the double mutant does also accept L- and D-thymidine as substrates); R104M/D133A (the double mutant is a pyrimidine-specific enzyme due to large Km values with purines and does also accept L- and D-thymidine as substrates)
Crystal structure: mutant enzyme R104M/D133A in complex with L-thymidine, hanging drop vapor diffusion method, using 0.90-1.5 M trisodium citrate dihydrate and 100 mM HEPES, pH 7.5
Cloning: expressed in Escherichia coli C41 (DE3) cells
Purification: Ni-NTA column chromatography, gel filtration
Names used: dCK